SLC25A family
Homo sapiens, MitoCarta3.0 (Rath et al. 2021, PMID:33174596)

Parent terms: is a Small molecule transport

Members (51):
- UCP2 (uncoupling protein 2): (inner membrane)
- SLC25A51 (solute carrier family 25 member 51): (inner membrane)
- SLC25A13 (solute carrier family 25 member 13): (inner membrane)
- SLC25A39 (solute carrier family 25 member 39): (inner membrane)
- SLC25A40 (solute carrier family 25 member 40): (inner membrane)
- SLC25A23 (solute carrier family 25 member 23): (inner membrane)
- SLC25A6 (solute carrier family 25 member 6): (inner membrane)
- SLC25A32 (solute carrier family 25 member 32): (inner membrane)
- SLC25A20 (solute carrier family 25 member 20): (inner membrane)
- SLC25A30 (solute carrier family 25 member 30): (inner membrane)
- SLC25A11 (solute carrier family 25 member 11): (inner membrane)
- SLC25A19 (solute carrier family 25 member 19): (inner membrane)
- SLC25A37 (solute carrier family 25 member 37): (inner membrane)
- SLC25A24 (solute carrier family 25 member 24): (inner membrane)
- SLC25A42 (solute carrier family 25 member 42): (inner membrane)
- SLC25A3 (solute carrier family 25 member 3): (inner membrane)
- SLC25A52 (solute carrier family 25 member 52): (inner membrane)
- SLC25A47 (solute carrier family 25 member 47): (inner membrane)
- SLC25A26 (solute carrier family 25 member 26): (inner membrane)
- UCP3 (uncoupling protein 3): (inner membrane)
- SLC25A38 (solute carrier family 25 member 38): (inner membrane)
- SLC25A28 (solute carrier family 25 member 28): (inner membrane)
- SLC25A25 (solute carrier family 25 member 25): (inner membrane)
- UCP1 (uncoupling protein 1): (inner membrane)
- SLC25A18 (solute carrier family 25 member 18): (inner membrane)
- SLC25A29 (solute carrier family 25 member 29): (inner membrane)
- SLC25A33 (solute carrier family 25 member 33): (inner membrane)
- SLC25A16 (solute carrier family 25 member 16): (inner membrane)
- SLC25A35 (solute carrier family 25 member 35): (inner membrane)
- SLC25A14 (solute carrier family 25 member 14): (inner membrane)
- MTCH1 (mitochondrial carrier 1): (outer membrane)
- MTCH2 (mitochondrial carrier 2): (outer membrane)
- SLC25A44 (solute carrier family 25 member 44): (inner membrane)
- SLC25A21 (solute carrier family 25 member 21): (inner membrane)
- SLC25A53 (solute carrier family 25 member 53): (inner membrane)
- SLC25A12 (solute carrier family 25 member 12): (inner membrane)
- SLC25A41 (solute carrier family 25 member 41): (inner membrane)
- SLC25A4 (solute carrier family 25 member 4): (inner membrane)
- SLC25A5 (solute carrier family 25 member 5): (inner membrane)
- SLC25A34 (solute carrier family 25 member 34): (inner membrane)
- SLC25A10 (solute carrier family 25 member 10): (inner membrane)
- SLC25A31 (solute carrier family 25 member 31): (inner membrane)
- SLC25A22 (solute carrier family 25 member 22): (inner membrane)
- SLC25A36 (solute carrier family 25 member 36): (inner membrane)
- SLC25A43 (solute carrier family 25 member 43): (inner membrane)
- SLC25A48 (solute carrier family 25 member 48): (inner membrane)
- SLC25A15 (solute carrier family 25 member 15): (inner membrane)
- SLC25A46 (solute carrier family 25 member 46): (outer membrane)
- SLC25A45 (solute carrier family 25 member 45): (inner membrane)
- SLC25A1 (solute carrier family 25 member 1): (inner membrane)
- SLC25A27 (solute carrier family 25 member 27): (inner membrane)
